Ccar1 (MGI:MGI:1914750)
GO-CAM causal activity model. Organism: Mus musculus.

Annotated activities:
- Ccar1 acts causally upstream of or within positive regulation of apoptotic process [GO_REF:0000008]
- Ccar1 has transcription coactivator activity [GO_REF:0000008]
Other statements:
- Ccar1 (located in nuclear envelope lumen) [GO_REF:0000008]